Curated chemical-gene interactions, Comparative Toxicogenomics Database
Organism: Rattus norvegicus

Effects on cell and tissue processes:
- the compound inhibits the reaction [Glucagon results in increased gluconeogenesis], in Liver (PMID 221298)
- the compound promotes the reaction [INS1 results in increased lipid biosynthetic process], in Hepatocytes, Cells, Cultured (PMID 2687145)

Compound: Chlorpropamide (MeSH D002747)
